cis-alkene biosynthesis (MetaCyc pathway; reactions matched in BKMS-react)

1. (2R,3S)-2-Alkyl-3-hydroxyalkanoate + ATP <=> cis-3-Alkyl-4-alkyloxetan-2-one + AMP + Diphosphate
   enzyme: olefin beta-lactone synthetase (EC 6.1.3.1)
   note: natural substrates, generic
   ids: MetaCyc RXN-18557; BRENDA BR52231
2. (2R,3S)-2-Alkyl-3-hydroxyalkanoate + NADP+ <=> (R)-2-Alkyl-3-oxoalkanoate + NADPH + H+
   enzyme: 2-alkyl-3-oxoalkanoate reductase (EC 1.1.1.412)
   note: natural substrates, generic
   ids: MetaCyc RXN-18556; BRENDA BR52124,BS440030
3. 2 an acyl-CoA + H2O = a (2R)-2-alkyl-3-oxoalkanoate + 2 CoA
   enzyme: acyl-CoA:acyl-CoA alkyltransferase (EC 2.3.3.20)
   note: natural substrates, generic
   ids: MetaCyc RXN-18555; BRENDA BR52320
4. cis-3-Alkyl-4-alkyloxetan-2-one <=> cis-Alkene + CO2
   enzyme: cis-3-alkyl-4-alkyloxetan-2-one decarboxylase (EC 4.1.1.114)
   note: natural substrates, generic
   ids: MetaCyc RXN-18558; BRENDA BR52592
Gene names in square brackets are Swiss-Prot proteins with that EC number.